The 5'-AMP-activated protein kinase (AMPK) Family (TC 8.A.104)

Transporter Classification Database family. Class 8: Accessory Factors Involved in Transport; subclass 8.A: Auxiliary transport proteins. Superfamily: Protein Kinase (PK) Superfamily. 17 transport systems.

8.A.104.1.1  5'-Monophosphate-activated protein kinase (AMPK, PRKAA, AMPK2) of 552 aas. See family description for detais of its regulation of transport.
  Example: AMPK of Homo sapiens
  Protein: PRKAA2 (P54646) - 5'-AMP-activated protein kinase catalytic subunit alpha-2 - Homo sapiens (Human) - 1 TMS - Cytoplasm
  Structures: 2H6D, 2LTU, 2YZA, 3AQV, 4CFE, 4CFF, 4ZHX, 5EZV, 5ISO, 6B1U, 6B2E, 6BX6

8.A.104.1.2  Camk, Camkl, AMPK protein kinase of 688 aas.
  Example: AMPK of Plasmopara halstedii
  Protein: XP_024578073.1 - camk camkl ampk protein kinase - Plasmopara halstedii - 1 TMS

8.A.104.1.3  Serine/threonine-protein kinase SIK3 isoform X2of 1284 aas.
  Example: SIK3 of Labrus bergylta
  Protein: XP_020500033.1 - serine/threonine-protein kinase SIK3 isoform X2 - Labrus bergylta - 1 TMS

8.A.104.1.4  Protein kinase C-β, PRKCB or PKCB or PRKCB1, of 671 aas and 0 or 1 TMSs. It participates in the regulation of glucose transport in adipocytes by negatively modulating the insulin-stimulated translocation of the glucose transporter SLC2A4/GLUT4. It also phosphorylates SLC2A1/GLUT1, promoting glucose uptake (Lee et al. 2015). It may also play a role in Meniere's disease (Lopez-Escamez et al. 2018).
  Example: PRKCB of Homo sapiens
  Protein: PRKCB (P05771) - Protein kinase C beta type - Homo sapiens (Human) - Cytoplasm
  Structures: 2I0E

8.A.104.1.5  Salt Overly Sensitive-2 (SOS2) of 446 aas, possibly with 2 TMSs, but none at its N-terminus; a protein kinase. The salt stress-induced SALT-OVERLY-SENSITIVE (SOS) pathway in Arabidopsis thaliana involves the perception of a calcium signal by the SOS3 and SOS3-like CALCIUM-BINDING PROTEIN8 (SCaBP8; 5.b.1.1.8) calcium sensors, which then interact with and activate the SOS2 protein kinase, forming a complex at the plasma membrane that activates the SOS1 Na⁺/H⁺ exchanger (2.A.36.7.6) (Lin et al. 2014).
  Example: SOS2 of Arabidopsis thaliana (Mouse-ear cress) [Plants]
  Protein: SOS2 (M5BEH1) - Salt overly sensitive 2 - Arabidopsis thaliana (Mouse-ear cress)

8.A.104.1.6  Protein kinase domain containing protein of 886 aas with 2 or 3 N-terminal TMSs. Reveals homology of members of this family with 1.A.87.2.1, 9.B.15.1.1 and 9.B.45.1.3. all probably containing eukaryotic-type protein kinase domains. The N-terminal 130 aas are homologous to residues 111 - 243 of 9.A.54.3.1, an LMBR1-like protein.
  Example: PK domain protein of Perkinsus marinus [Alveolata]
  Protein: C5L569 - Perkinsus marinus

8.A.104.1.7  SpdA of 270 aas and 4 putative N-terminal TMSs. SpdA and SpdB (TC#9.B.106.1.3) are encoded on an 11-kbp multicopy plasmid, pSN22, isolated from Streptomyces nigrifaciens SN22. Both are homologous to DUF2637 domain-containing proteins, and both have 4 N-terminal TMSs. This plasmid is self-transmissible (conjugative), is maintained stably in S. lividans, and forms pocks in a wide range of Streptomyces strains. SpdA and SpdB are involved in pock formation (Kataoka et al. 1991). SpdA may function in intramycelial plasmid transfer (Mendes et al. 2000). SpdA (this entry) has a 4 TMS 100 residue sequence homologous to the 4 TMSs in TC# 8.A.104.1.8, but lacks the protein kinase domain of the latter. This 4 TMS sequence is not found in other members of this family. SpdA overlaps protein 8.A.104.1.8 but is not a member of family 8.A.104; it is homologous only in its short C-terminal region.
  Example: SpdA pf Streptomyces sp. SPB74 (B5G9R1) [Actinobacteria]
  Protein: B5G9R1 - SpdA protein - Streptomyces sp. SPB74 - 2 TMS

8.A.104.1.8  Serine/Threonine protein kinase of 741 aas, 4 N-terminal TMSs, and possibly 2 or 3 central TMSs The kinase domain is like those of 9.A.15.1.1 and 9.B.45.1.3.
  Example: S/T protein kinase of Amycolatopsis mediterranei (D8HIS0) [Actinobacteria]
  Protein: D8HIS0 - Serine/threonine protein kinase - Amycolatopsis mediterranei (strain U-32) - 4 TMS
  PMIDs: 20567260
  Pfam: PF00069

8.A.104.1.9  Serine/threonine-protein kinase/endoribonuclease, IRE1 or ERN1, of 977 aas and 2 TMSs, one N-terminal and one centrally located in the protein. It acts as a key sensor for the endoplasmic reticulum unfolded protein response (UPR) (Yoshida et al. 2001; Ali et al. 2011). IRE1 acts to reposition lysosomes and protects cells from stress. Blos1 regulation by IRE1 promotes late endosome-mediated microautophagy of protein aggregates and protects cells from their cytotoxic effects (Bae et al. 2019). The stress-sensing domain of activated IRE1α forms helical filaments in narrow ER membrane tubes (Tran et al. 2021).
  Example: IRE1 of Homo sapiens
  Protein: ERN1 (O75460) - Serine/threonine-protein kinase/endoribonuclease IRE1 - Homo sapiens (Human) - 3 TMS - Endoplasmic reticulum membrane / Single-pass type I membrane protein
  Structures: 2HZ6, 3P23, 4U6R, 4YZ9, 4YZC, 4YZD, 4Z7G, 4Z7H, 5HGI, 6HV0, 6HX1, 6SHC, 6URC

8.A.104.1.10  RAC-α ser/thr kinase, Akt1 (PKB, RAC) of 480 aas. AKT1, AKT2 amd ALT3 regulate glucose uptake by mediating insulin-induced translocation of the SLC2A4/GLUT4 glucose transporter to the cell surface. Phosphorylation of TBC1D4 triggers the binding of this effector to inhibitory 14-3-3 proteins, which is required for insulin-stimulated glucose transport (Kane et al. 2002). The AKT1 isoform has a more specific role in cell motility and proliferation (Enomoto et al. 2005). Acquired AKT-inhibitor resistance is mediated by ATP-binding cassette transporters in endometrial carcinoma (Takagi et al. 2023).
  Example: Akt1 of Homo sapiens
  Protein: AKT1 (P31749) - RAC-alpha serine/threonine-protein kinase - Homo sapiens (Human) - Cytoplasm
  Structures: 1H10, 1UNP, 1UNQ, 1UNR, 2UVM, 2UZR, 2UZS, 3CQU, 3CQW, 3MV5, 3MVH, 3O96, 3OCB, 3OW4, 3QKK, 3QKL, 3QKM, 4EJN, 4EKK, 4EKL, 4GV1, 5KCV, 6BUU, 6CCY, 6HHF, 6HHG, 6HHH, 6HHI, 6HHJ, 6NPZ, 6S9W, 6S9X

8.A.104.1.11  Calcium/calmodulin-dependent protein kinase type II, subunit alpha, CAMKIIA, of 478 aas and 0 TMSs. It regulates ion channel activities (see TC#s 1.A.1.20.6 and 1.A.17.1.1) (Ko et al. 2020). In addition, it functions autonomously after Ca2+/calmodulin-binding and autophosphorylation, and is involved in synaptic plasticity, neurotransmitter release and long-term potentiation. It is a member of the NMDAR signaling complex in excitatory synapses and regulates NMDAR-dependent potentiation of the AMPAR and therefore excitatory synaptic transmission, and it regulates dendritic spine development (Stephenson et al. 2017).
  Example: CAMKIIA of Homo sapiens
  Substrates: protein
  Protein: CAV2 (Q9UGM7) - Caveolin-2 - Homo sapiens (Human) - 2 TMS - Nucleus

8.A.104.1.12  Calcium/calmodulin-dependent protein kinase type II, subunit gamma, CAMK2G, of 558 aas and 1 - 3 TMSs. It functions autonomously after Ca2+/calmodulin-binding and autophosphorylation, and is involved in sarcoplasmic reticulum Ca2+ transport in skeletal muscle and slow twitch muscle (Rose et al. 2006). In fast-twitch muscle, it participates in the control of Ca2+ release from the SR through phosphorylation of the ryanodine receptor-coupling factor triadin (TC# 8.A.28.1.3) (Proietti Onori et al. 2018).
  Example: CAMK2G of Homo sapiens
  Protein: CAMK2G (Q13555) - Calcium/calmodulin-dependent protein kinase type II subunit gamma - Homo sapiens (Human) - 2 TMS - Sarcoplasmic reticulum membrane / Peripheral membrane protein / Cytoplasmic side

8.A.104.1.13  Protein kiinase of 554 aas and 3 TMSs. Unusual features and localization of the membrane kinome, including 10 membrane associated protein kinases of Trypanosoma brucei have been described and discussed (Jensen et al. 2021).
  Example: Protein kinase of Trypanosoma brucei brucei
  Substrates: protein
  Protein: Tb11.01.0670 (Q384D4) - Protein kinase, putative - Trypanosoma brucei brucei (strain 927/4 GUTat10.1) - 3 TMS

8.A.104.1.14  Sodium ion-activated kinase, SIK1, of 783 aas and 1 TMS at residue ~220. The triad Nax (TC# 1.A.1.10.22)/SIK/Na+,K+-ATPase (TC# 3.A.3.1.1) contributes to kidney injury and salt-sensitive hypertension (Gonsalez et al. 2023).
  Example: SIK1 of Homo sapiens
  Substrates: ATP
  Protein: SIK1 (P57059) - Serine/threonine-protein kinase SIK1 - Homo sapiens (Human) - 1 TMS - Cytoplasm

8.A.104.1.15  Death-associated protein kinase 1, DAPK1 of 1430 aas and 0 TMSs. It is a calcium/calmodulin-dependent serine/threonine kinase involved in multiple cellular signaling pathways that trigger cell survival, apoptosis, and autophagy. Regulates both type I apoptotic and type II autophagic cell deaths signal, depending on the cellular setting. It phosphorylates BECN1, reducing its interaction with BCL2 and BCL2L1 and promoting the induction of autophagy. It acts as a signaling amplifier of NMDA receptors at extrasynaptic sites for mediating brain damage in stroke. Cerebral ischemia recruits DAPK1 into the NMDA receptor complex, and it phosphorylates GRINB at Ser-1303, inducing injurious Ca2+ influx through NMDA receptor channels, resulting in irreversible neuronal death (Makgoo et al. 2023). DAPK1 plays a role in the pathogenesis of neurodevelopmental and neurodegenerative diseases (Tian et al. 2023).
  Example: DAPK1 of Homo sapiens
  Substrates: protein
  Protein: DAPK1 (P53355) - Death-associated protein kinase 1 - Homo sapiens (Human) - Cytoplasm

8.A.104.1.16  Mitochondrial Ser/Thr protein kinase of 581 aas and as many as 6 possible TMSs about equally spaced throughout it's length, PINK1. Abberrant activation of adenine nucleotide translocase 3 (TC# 2.a.1.75.8) promotes progression and chemoresistance in multiple myeloma dependent on PINK1 transport (Hu et al. 2025).
  Example: PINL1 of Homo sapiens
  Substrates: protein
  Protein: PINK1 (Q9BXM7) - Serine/threonine-protein kinase PINK1, mitochondrial - Homo sapiens (Human) - 1 TMS - Mitochondrion outer membrane / Single-pass membrane protein

8.A.104.1.17  Calcium/calmodulin-dependent protein kinase kinase 2 isoform 1, STO-609, of 588 aas and 1 N-termnal TMS. It inhibits nicotine-induced currents and intracellular calcium increase in insect neurosecretory cells (Taha et al. 2024).
  Example: STO-609 of Homo sapiens
  Protein: NP_001257414.1 - calcium/calmodulin-dependent protein kinase kinase 2 isoform 1 - Homo sapiens